Pathway: L-valine biosynthesis
Organism: Ralstonia pickettii (strain 12J)

Class: Amino-acid biosynthesis

Sub-pathway: L-valine from pyruvate
Step 2 of 4: Ketol-acid reductoisomerase (NADP(+)), gene ilvC (Rpic_2226), UniProt B2U7S3, EC 1.1.1.86
  (2R)-2,3-dihydroxy-3-methylbutanoate + NADP(+) = (2S)-2-acetolactate + NADPH + H(+) [RHEA:22068]
  (2R,3R)-2,3-dihydroxy-3-methylpentanoate + NADP(+) = (S)-2-ethyl-2-hydroxy-3-oxobutanoate + NADPH + H(+) [RHEA:13493]
  Cofactors: Mg(2+)
  Evidence for the pathway: by sequence model
